Phosphatidylethanolamine biosynthesis in Burkholderia ambifaria (strain MC40-6)

Class: Phospholipid metabolism

Sub-pathway: phosphatidylethanolamine from CDP-diacylglycerol
Step 2 of 2: Phosphatidylserine decarboxylase proenzyme, gene psd (BamMC406_2178), UniProt B1YTR9, EC 4.1.1.65
  a 1,2-diacyl-sn-glycero-3-phospho-L-serine + H(+) = a 1,2-diacyl-sn-glycero-3-phosphoethanolamine + CO2 [RHEA:20828]
  Cofactors: pyruvate
  Location: Cell membrane; Peripheral membrane protein
  Evidence for the pathway: by sequence model
